SEED subsystem: Glycine reductase, sarcosine reductase and betaine reductase

Functional roles, each with the reactions it catalyses.

Thioredoxin reductase (EC 1.8.1.9)
  rxn05289: NADPH + H+ + trdox <=> NADP + trdrd
Thioredoxin
  rxn09296: H2O2 + trdrd <=> 2 H2O + trdox

Class: Protein Metabolism > Selenoproteins